Regulon: yybP-ykoY regulon
Species: Clostridium hiranonis DSM 13275
Database: RegPrecise 3
Regulator family: RF00080
Regulog: yybP-ykoY - Clostridiaceae
Regulator type: RNA regulatory element
Size: 2 genes in 2 operons
Method: comparative genomics reconstruction; positions are relative to the first gene's start codon

Regulated operons:
- atcL. Element: TACTTCTCGAAGGGG... at -218 (score 56.3). Genes: atcL (CLOHIR_02014): Calcium-transporting ATPase (EC 3.6.3.8).
- COG1971. Element: ATTTTTAGCAATAAG... at -196 (score 35.8). Genes: COG1971 (CLOHIR_01890): Putative membrane protein, COG1971.
